EC 3.1.1.26: galactolipase (BRENDA) (part 2 of 2)

Lion, U.; Wiesemeier, T.; Weinberger, F.; Beltran, J.; Flores, V.; Faugeron, S.; Correa, J.; Pohnert, G. Phospholipases and Galactolipases Trigger Oxylipin-Mediated Wound-Activated Defence in the Red Alga Gracilaria chilensis against Epiphytes (2006), Chembiochem, 7, 457-462.
Organisms: Agarophyton chilense
Names used: galactosidase

Eydoux, C.; Spinelli, S.; Davis, T.L.; Walker, J.R.; Seitova, A.; Dhe-Paganon, S.; De Caro, A.; Cambillau, C.; Carriere, F. Structure of human pancreatic lipase-related protein 2 with the lid in an open conformation (2008), Biochemistry, 47, 9553-9564.
Organisms: Homo sapiens
Protein: PNLIPRP2 (P54317)
Natural substrates and products: acts preferentially on substrates forming monomers or small aggregates (micelles) dispersed in solution like monoglycerides, phospholipids and galactolipids
Substrates and products: 1(3)-monoolein + H2O -> ?; 1,2(2,3)-diolein + H2O -> ?; 1,2-di-O-dodecanoyl-3-O-beta-D-galactopyranosyl-sn-glycerol + H2O -> 2,3-dihydroxypropyl beta-D-galactopyranoside + dodecanoate (galactolipase activity of LRP2); 3-O-(6-O-alpha-D-galactopyranosyl-beta-D-galactopyranosyl)-1,2-di-O-dodecanoyl-sn-glycerol + H2O -> 2,3-dihydroxypropyl 6-O-beta-D-galactopyranosyl-beta-D-galactopyranoside + 2 dodecanoate (galactolipase activity of LRP2); digalactosyldiacylglycerol + H2O -> digalactosylglycerol + fatty acid; L-alpha-phosphatidylcholine + H2O -> ? (phospholipase activity of LRP2); monogalactosyldiacylglycerol + H2O -> galactosylglycerol + fatty acid; tributyrin + H2O -> ?; trioctanoin + H2O -> ?; triolein + H2O -> ?
Activators (+): using the partly soluble short chain tributyrin, the activity of both HPLRP2 N336Q mutant and HPLRP2 is high in the presence of bile salts and in the absence of colipase
Inhibitors (-): E600 (in the absence of bile salts and colipase, the time required to obtain 50% inactivation of PLRP2 by E600 is 3 min, in the presence of 4 mM sodium taurodeoxycholate and colipase, the rate of inhibition of PLRP2 by E600 increases significantly and 50% inhibition is reached within 1 min)
Specific activity: 1.3 µmol/min/mg (wild type enzyme, using 1,2(2,3)-diolein as substrate, in 1 mM Tris-HCl, at pH 8.0, at 37°C, in the absence of colipase); 3.4 µmol/min/mg (mutant enzyme N336Q, using 1,2(2,3)-diolein as substrate, in 1 mM Tris-HCl, at pH 8.0, at 37°C, in the absence of colipase); 4.3 µmol/min/mg (mutant enzyme N336Q, using triolein as substrate, in 1 mM Tris-HCl, at pH 8.0, at 37°C, in the absence of colipase); 5 µmol/min/mg (wild type enzyme, using triolein as substrate, in 1 mM Tris-HCl, at pH 8.0, at 37°C, in the absence of colipase); 40.2 µmol/min/mg (mutant enzyme N336Q, using trioctanoin as substrate, in 1 mM Tris-HCl, at pH 8.0, at 37°C, in the absence of colipase); 43 µmol/min/mg (wild type enzyme, using trioctanoin as substrate, in 1 mM Tris-HCl, at pH 8.0, at 37°C, in the absence of colipase); 212 µmol/min/mg (mutant enzyme N336Q, using tributyrin as substrate, in 1 mM Tris-HCl, at pH 8.0, at 37°C, in the absence of colipase); 247 µmol/min/mg (mutant enzyme N336Q, using 1(3)-monoolein as substrate, in 1 mM Tris-HCl, at pH 8.0, at 37°C, in the absence of colipase); 287 µmol/min/mg (wild type enzyme, using tributyrin as substrate, in 1 mM Tris-HCl, at pH 8.0, at 37°C, in the absence of colipase); 317 µmol/min/mg (wild type enzyme, using 1(3)-monoolein as substrate, in 1 mM Tris-HCl, at pH 8.0, at 37°C, in the absence of colipase)
Source tissue: pancreas
Post-translational modification: glycoprotein
Variants: N336Q (the mutant enzyme is not glycosylated and shows identical kinetic properties to the wild type enzyme)
Molecular weight: 50080 Da (mature PLRP2, calculated from amino acid sequence); 52820 Da (glycosylated enzyme, LC-ESI-TOF mass spectrometry)
Crystal structure: hanging drop vapour diffusion method, using 1.17 M (NH4)2SO4, 0.1 M Na-cacodylate pH 5.5, 0.04 M NaCl for wild type enzyme, and 2.05 M ammonium sulfate, 0.1 M HEPES, pH 6.7 for mutant enzyme N336Q
Cloning: expressed in SF9 insect cells (wild type enzyme) and in Pichia pastoris (mutant enzyme N336Q)
Purification: HiTrap Q HP column chromatography
Names used: pancreatic lipase-related protein 2; PLRP2

De Caro, J.; Eydoux, C.; Cherif, S.; Lebrun, R.; Gargouri, Y.; Carriere, F.; De Caro, A. Occurrence of pancreatic lipase-related protein-2 in various species and its relationship with herbivore diet (2008), Comp. Biochem. Physiol. B, 150, 1-9.
Organisms: Canis lupus familiaris, Cavia porcellus, Equus caballus, Felis silvestris, Myocastor coypus, no activity in Bos taurus, no activity in Capra hircus, no activity in Meleagris gallopavo, no activity in Ovis aries, no activity in Struthio camelus, Oryctolagus cuniculus, Homo sapiens, Rattus norvegicus, Sus scrofa
Protein: PNLIPRP1 (P06857) [Canis lupus familiaris]; PNLIPRP2 (P81139) [Cavia porcellus]; PLRP2 (Q95KP4) [Equus caballus]; PNLIPRP1 (P54315), PNLIPRP2 (P54317) [Homo sapiens]; Pnliprp1 (P54316), Pnliprp2 (P54318) [Rattus norvegicus]; B8XY18 [Sus scrofa]
Substrates and products: 1,2-di-O-dodecanoyl-3-O-beta-D-galactopyranosyl-sn-glycerol + H2O -> 2,3-dihydroxypropyl beta-D-galactopyranoside + dodecanoate [Oryctolagus cuniculus, Felis silvestris, Myocastor coypus, Homo sapiens, Rattus norvegicus, Sus scrofa, Canis lupus familiaris, Equus caballus, Cavia porcellus]; 3-O-(6-O-alpha-D-galactopyranosyl-beta-D-galactopyranosyl)-1,2-di-O-dodecanoyl-sn-glycerol + 2 H2O -> 2,3-dihydroxypropyl 6-O-beta-D-galactopyranosyl-beta-D-galactopyranoside + 2 dodecanoate [Cavia porcellus]; 3-O-(6-O-alpha-D-galactopyranosyl-beta-D-galactopyranosyl)-1,2-di-O-dodecanoyl-sn-glycerol + H2O -> 2,3-dihydroxypropyl 6-O-beta-D-galactopyranosyl-beta-D-galactopyranoside + 2 dodecanoate [Oryctolagus cuniculus, Felis silvestris, Myocastor coypus, Homo sapiens, Rattus norvegicus, Sus scrofa, Canis lupus familiaris, Equus caballus]; digalactosyldiacylglycerol + H2O -> digalactosylglycerol + fatty acid [Oryctolagus cuniculus, Felis silvestris, Myocastor coypus, Homo sapiens, Rattus norvegicus, Sus scrofa, Canis lupus familiaris, Equus caballus, Cavia porcellus]; L-alpha-phosphatidylcholine + H2O -> ? [Oryctolagus cuniculus, Felis silvestris, Myocastor coypus, Homo sapiens, Rattus norvegicus, Sus scrofa, Canis lupus familiaris, Equus caballus, Cavia porcellus]; monogalactosyldiacylglycerol + H2O -> galactosylglycerol + fatty acid [Oryctolagus cuniculus, Felis silvestris, Myocastor coypus, Homo sapiens, Rattus norvegicus, Sus scrofa, Canis lupus familiaris, Equus caballus, Cavia porcellus]; tributyrin + H2O -> ? [Oryctolagus cuniculus, Felis silvestris, Myocastor coypus, Homo sapiens, Rattus norvegicus, Sus scrofa, Canis lupus familiaris, Equus caballus, Cavia porcellus]
Source tissue: pancreas [Oryctolagus cuniculus, Felis silvestris, Myocastor coypus, Homo sapiens, Rattus norvegicus, Sus scrofa, Canis lupus familiaris, Equus caballus, Cavia porcellus]
Molecular weight: 50000 Da (SDS-PAGE) [Oryctolagus cuniculus, Felis silvestris, Myocastor coypus, Homo sapiens, Rattus norvegicus, Sus scrofa, Canis lupus familiaris, Equus caballus, Cavia porcellus]
Purification: Superdex 75 gel filtration and Macro-Prep DEAE column chromatography [Oryctolagus cuniculus, Felis silvestris, Myocastor coypus, Homo sapiens, Rattus norvegicus, Sus scrofa, Canis lupus familiaris, Equus caballus, Cavia porcellus]
Names used: pancreatic lipase-related protein 1 [Oryctolagus cuniculus, Felis silvestris, Canis lupus familiaris]; pancreatic lipase-related protein 1 (isozyme) [Homo sapiens, Rattus norvegicus]; pancreatic lipase-related protein 2 [Oryctolagus cuniculus, Myocastor coypus, Sus scrofa, Equus caballus, Cavia porcellus]; pancreatic lipase-related protein 2 (isozyme) [Homo sapiens, Rattus norvegicus]; PLRP1 [Felis silvestris, Canis lupus familiaris]; PLRP1 (isozyme) [Oryctolagus cuniculus, Homo sapiens, Rattus norvegicus]; PLRP2 [Myocastor coypus, Sus scrofa, Equus caballus, Cavia porcellus]; PLRP2 (isozyme) [Oryctolagus cuniculus, Homo sapiens, Rattus norvegicus]

Hyun, Y.; Choi, S.; Hwang, H.J.; Yu, J.; Nam, S.J.; Ko, J.; Park, J.Y.; Seo, Y.S.; Kim, E.Y.; Ryu, S.B.; Kim, W.T.; Lee, Y.H.; Kang, H.; Lee, I. Cooperation and functional diversification of two closely related galactolipase genes for jasmonate biosynthesis (2008), Dev. Cell, 14, 183-192.
Organisms: Arabidopsis thaliana
Protein: ecotype Columbia-0
Substrates and products: digalactosyldiacylglycerol + H2O -> digalactosylglycerol + fatty acid; monogalactosyldiacylglycerol + H2O -> galactosylglycerol + fatty acid; phosphatidylcholine + H2O -> lysophosphatidylcholine + fatty acid
Activators (+): DGL expression is rapidly induced by wounding and activated by phospholipase D
Localisation: chloroplast
Source tissue: leaf
pH optimum: 7
Names used: DGL (shows strong galactolipase and weak phospholipase A1 activities and plays a role in the early phase of jasmonic acid production); DONGLE

Illijas, M.I.; Terasaki, M.; Nakamura, R.; Iijima, N.; Hara, A.; Fusetani, N.; Itabashi, Y. Purification and characterization of glycerolipid acyl-hydrolase from the red alga Gracilaria vermiculophylla (2008), Fish. Sci., 74, 670-676.
Organisms: Agarophyton vermiculophyllum
Natural substrates and products: the enzyme hydrolyzes the membrane lipids to release various saturated and unsaturated fatty acids, including arachidonic acid as substrate for prostaglandin synthesis
Substrates and products: 1,2-di-O-dodecanoyl-3-O-beta-D-galactopyranosyl-sn-glycerol + H2O -> 2,3-dihydroxypropyl beta-D-galactopyranoside + dodecanoate; 3-O-(6-O-alpha-D-galactopyranosyl-beta-D-galactopyranosyl)-1,2-di-O-dodecanoyl-sn-glycerol + H2O -> 2,3-dihydroxypropyl 6-O-beta-D-galactopyranosyl-beta-D-galactopyranoside + 2 dodecanoate; digalactosyldiacylglycerol + H2O -> digalactosylglycerol + fatty acid; monogalactosyldiacylglycerol + H2O -> galactosylglycerol + fatty acid (high activity); phosphatidylcholine + H2O -> ? (highest activity); phosphatidylglycerol + H2O -> ?
Metals and ions: Ca2+ (130% relative activity in the presence of 5 mM Ca2+); Mg2+ (151% relative activity in the presence of 5 mM Mg2+); Mn2+ (128% relative activity in the presence of 10 mM Mn2+); Zn2+ (128% relative activity in the presence of 1 mM Zn2+)
Inhibitors (-): Ca2+ (38.9% residual activity in the presence of 50 mM Ca2+); Mg2+ (90.7% residual activity in the presence of 50 mM Mg2+); Mn2+ (12.2% residual activity in the presence of 50 mM Mn2+); Zn2+ (16.3% residual activity in the presence of 50 mM Zn 2+)
Specific activity: 0.000194 µmol/min/mg (crude extract); 0.00367 µmol/min/mg (after 18.9fold purification)
Subunits: homodimer (2 * 20000, SDS-PAGE)
Molecular weight: 20000 Da (2 * 20000, SDS-PAGE); 40000 Da (gel filtration)
pH optimum: 7-8
pH range: 4-10
Temperature optimum: 37 °C
Temperature range: 10-50 °C (the enzymatic activity increases gradually from 10 to 30°C, drastically increases at 37°C and then continuously decreases over 37°C)
pH stability: 10 (the enzyme is inactive above pH 10.0)
Purification: ammonium sulfate precipitation, DEAE-Toyopearl 650 M colum chromatography, and HW-55F gel filtration
Names used: glycerolipid acyl-hydrolase

Matos, A.R.; Gigon, A.; Laffray, D.; Petres, S.; Zuily-Fodil, Y.; Pham-Thi, A.T. Effects of progressive drought stress on the expression of patatin-like lipid acyl hydrolase genes in Arabidopsis leaves (2008), Physiol. Plant., 134, 110-120.
Organisms: Arabidopsis thaliana
Protein: ecotype Columbia
Substrates and products: digalactosyldiacylglycerol + H2O -> digalactosylglycerol + fatty acid; monogalactosyldiacylglycerol + H2O -> galactosylglycerol + fatty acid; phosphatidylcholine + H2O -> ?; phosphatidylglycerol + H2O -> ?
Activators (+): gene expression is induced by drought stress, wounding, and methyl jasmonate treatments
Source tissue: flower; leaf; root; seed; silique; stem
Cloning: expressed in BTI-TN-5B1-4 cells
Names used: galactolipid acyl hydrolase; PAT IIA

Kaniuga, Z. Chilling response of plants: importance of galactolipase, free fatty acids and free radicals (2008), Plant Biol., 10, 171-184.
Organisms: no activity in Solanum x ajanhuiri, Solanum lycopersicum, Solanum tuberosum, Zea mays
Protein: chilling-sensitive lines Cm7 and Co151, and chilling-tolerant lines S215 and EP1 [Zea mays]
Natural substrates and products: the enzyme utilizes galactolipids, phospholipids, sulfolipids and phosphatidylglycerol as substrates, releasing fatty acids esterified to the hydroxyl groups at carbon 1 and 2 of glycerol [Zea mays]; the enzyme utilizes galactolipids, phospholipids, sulpholipids and phosphatidylglycerol as substrates, releasing fatty acids esterified to the hydroxyl groups at carbon 1 and 2 of glycerol [Solanum tuberosum, Solanum lycopersicum]
Activators (+): increased galactolipase activity is an important factor contributing to chilling susceptibility [Zea mays, Solanum tuberosum, Solanum lycopersicum]
Localisation: chloroplast (galactolipase activity is generally higher in the chloroplast fraction of chilling-sensitive species than in chilling-tolerant and chilling-insensitive genotypes) [Zea mays, Solanum tuberosum, Solanum lycopersicum]
Source tissue: leaf [Zea mays, Solanum tuberosum, Solanum lycopersicum]
pH optimum: 5.5-6 (optimal pH of galactolipase in chilling-sensitive lines) [Zea mays]; 7 (optimal pH of galactolipase in chilling-tolerant lines) [Zea mays]
Temperature range: 20 °C (high activity at low temperatures) [Zea mays, Solanum tuberosum, Solanum lycopersicum]
Thermal stability: 30 °C (low activity at 30°C) [Zea mays, Solanum tuberosum, Solanum lycopersicum]
Names used: LAH [Zea mays, Solanum tuberosum, Solanum lycopersicum]; lipid acyl hydrolase [Zea mays, Solanum tuberosum, Solanum lycopersicum]

Amara, S.; Barouh, N.; Lecomte, J.; Lafont, D.; Robert, S.; Villeneuve, P.; De Caro, A.; Carriere, F. Lipolysis of natural long chain and synthetic medium chain galactolipids by pancreatic lipase-related protein 2 (2010), Biochim. Biophys. Acta, 1801, 508-516.
Organisms: Cavia porcellus, Homo sapiens
Substrates and products: 1,2-diacyl-3-O-(6-O-alpha-D-galactosyl-beta-D-galactosyl)-sn-glycerol + H2O -> 2-acyl-3-O-(6-O-alpha-D-galactosyl-beta-D-galactosyl)-sn-glycerol + fatty acid [Cavia porcellus, Homo sapiens]; 1,2-diacyl-3-O-beta-D-galactosyl-sn-glycerol + H2O -> ? + fatty acid [Cavia porcellus, Homo sapiens]; pancreatic lipase-related protein 2 only hydrolyzes one ester bond at the sn-1 position of galactolipids [Cavia porcellus, Homo sapiens]
Specific activity: 1756 µmol/min/mg (purified enzyme, using natural long chain 1,2-diacyl-3-O-(6-O-alpha-D-galactosyl-beta-D-galactosyl)-sn-glycerol as substrate, at 37°C, pH not specified in the publication) [Homo sapiens]; 1786 µmol/min/mg (purified enzyme, using synthetic medium chain 1,2-diacyl-3-O-beta-D-galactosyl-sn-glycerol as substrate, at 37°C, pH not specified in the publication) [Homo sapiens]; 2441 µmol/min/mg (purified enzyme, using natural long chain 1,2-diacyl-3-O-beta-D-galactosyl-sn-glycerol as substrate, at 37°C, pH not specified in the publication) [Homo sapiens]; 2976 µmol/min/mg (purified enzyme, using synthetic medium chain 1,2-diacyl-3-O-(6-O-alpha-D-galactosyl-beta-D-galactosyl)-sn-glycerol as substrate, at 37°C, pH not specified in the publication) [Homo sapiens]; 3351 µmol/min/mg (purified enzyme, using natural long chain 1,2-diacyl-3-O-(6-O-alpha-D-galactosyl-beta-D-galactosyl)-sn-glycerol as substrate, at 37°C, pH not specified in the publication) [Cavia porcellus]; 4167 µmol/min/mg (purified enzyme, using natural long chain 1,2-diacyl-3-O-beta-D-galactosyl-sn-glycerol as substrate, at 37°C, pH not specified in the publication) [Cavia porcellus]; 4375 µmol/min/mg (purified enzyme, using synthetic medium chain 1,2-diacyl-3-O-(6-O-alpha-D-galactosyl-beta-D-galactosyl)-sn-glycerol as substrate, at 37°C, pH not specified in the publication) [Cavia porcellus]; 5420 µmol/min/mg (purified enzyme, using synthetic medium chain 1,2-diacyl-3-O-beta-D-galactosyl-sn-glycerol as substrate, at 37°C, pH not specified in the publication) [Cavia porcellus]
Function: physiological function (pancreatic lipase-related protein 2 is the main enzyme involved in the digestion of these common vegetable lipids in the gastrointestinal tract) [Cavia porcellus, Homo sapiens]
Source tissue: pancreas [Cavia porcellus, Homo sapiens]
Cloning: expressed in Aspergillus oryzae [Cavia porcellus]; expressed in Pichia pastoris [Homo sapiens]
Application: synthesis (pancreatic lipase-related protein 2 may be used to produce lipid and free fatty acid fractions enriched in either 16:3 n-3 or 18:3 n-3 fatty acids) [Cavia porcellus, Homo sapiens]
Names used: pancreatic lipase-related protein 2 [Cavia porcellus, Homo sapiens]; PLRP2 [Cavia porcellus, Homo sapiens]

Christeller, J.T.; Amara, S.; Carriere, F. Galactolipase, phospholipase and triacylglycerol lipase activities in the midgut of six species of lepidopteran larvae feeding on different lipid diets (2011), J. Insect Physiol., 57, 1232-1239.
Organisms: Ephestia kuehniella, Epiphyas postvittana, Galleria mellonella, Helicoverpa armigera, Plodia interpunctella, Tineola bisselliella
Substrates and products: 1,2-dioctanoyl 3-monogalactosyl glycerol + H2O -> ? [Galleria mellonella, Helicoverpa armigera, Ephestia kuehniella, Plodia interpunctella, Epiphyas postvittana, Tineola bisselliella]
Expression: switching Tineola bisselliella larvae to wool leads has no effect on the level of galactolipase activity [Tineola bisselliella]; up-regulated (feeding Epiphyas postvittana on a fatty acid-free artificial diet induces a large increase in galactolipase activity) [Epiphyas postvittana]
Source tissue: midgut [Galleria mellonella, Helicoverpa armigera, Ephestia kuehniella, Plodia interpunctella, Epiphyas postvittana, Tineola bisselliella]
pH optimum: 10 [Galleria mellonella]; 10.5 [Helicoverpa armigera, Epiphyas postvittana]

Amara, S.; Delorme, V.; Record, M.; Carriere, F. Inhibition of phospholipase A1, lipase and galactolipase activities of pancreatic lipase-related protein 2 by methyl arachidonyl fluorophosphonate (MAFP) (2012), Biochim. Biophys. Acta, 1821, 1379-1385.
Organisms: Homo sapiens
Protein: PNLIPRP2 (P54317)
Substrates and products: monogalactosyl dioctanoylglycerol + H2O -> galactosylglycerol + 2 octanoate; monogalactosyldiacylglycerol + H2O -> galactosylglycerol + fatty acid
Inhibitors (-): methyl arachidonyl fluorophosphonate (30% residual activity at 0.4 mM)
Source tissue: pancreas
Post-translational modification: glycoprotein
Subunits: x * 50078, deglycoslyated protein, MALDI-TOF mass spectrometry; x * 50081, calculated from amino acid sequence; x * 52924, glycoslyated protein, MALDI-TOF mass spectrometry
Molecular weight: 50078 Da (x * 50078, deglycoslyated protein, MALDI-TOF mass spectrometry); 50081 Da (x * 50081, calculated from amino acid sequence); 52924 Da (x * 52924, glycoslyated protein, MALDI-TOF mass spectrometry)
Cloning: expressed in Pichia pastoris
Names used: pancreatic lipase-related protein 2; PLRP2

Amara, S.; Lafont, D.; Parsiegla, G.; Point, V.; Chabannes, A.; Rousset, A.; Carrière, F. The galactolipase activity of some microbial lipases and pancreatic enzymes (2013), Eur. J. Lipid Sci. Technol., 115, 442-451.
Organisms: Cavia porcellus, Thermomyces lanuginosus
Substrates and products: monogalactosyldiacylglycerol + H2O -> galactosylglycerol + fatty acid [Cavia porcellus, Thermomyces lanuginosus]; galactolipid-bile salt mixed micelles are the best substrate form for the microbial enzyme [Thermomyces lanuginosus]
Source tissue: pancreas [Cavia porcellus]
Names used: PLRP2 [Cavia porcellus]

Hashiro, S.; Fujiuchi, K.; Sugimori, D.; Yasueda, H. A novel galactolipase from a green microalga Chlorella kessleri purification, characterization, molecular cloning, and heterologous expression (2018), Appl. Microbiol. Biotechnol., 102, 1711-1723 .
Organisms: Parachlorella kessleri, Parachlorella kessleri 11h
Protein: A0A2Z5TTR4 (i.e. Parachlorella kessleri) [Parachlorella kessleri, Parachlorella kessleri 11h]
Natural substrates and products: 1,2-diacyl-3-beta-D-galactosyl-sn-glycerol + H2O -> ? [Parachlorella kessleri, Parachlorella kessleri 11h]; 1,2-diacyl-3-O-alpha-D-galactosyl-(1->6)-beta-D-galactosyl-sn-glycerol + H2O -> ? [Parachlorella kessleri, Parachlorella kessleri 11h]; galactolipase (ckGL) hydrolyzes the acyl ester bond of galactolipids such as digalactosyldiacylglycerol (DGDG) [Parachlorella kessleri, Parachlorella kessleri 11h]; phosphatidylglycerol + H2O -> ? [Parachlorella kessleri, Parachlorella kessleri 11h]; sulfoquinovosyl diglyceride + H2O -> ? [Parachlorella kessleri]
Substrates and products: 1,2-diacyl-3-beta-D-galactosyl-sn-glycerol + H2O -> 2-acyl-3-beta-D-galactosyl-sn-glycerol + fatty acid [Parachlorella kessleri]; 1,2-diacyl-3-O-alpha-D-galactosyl-(1->6)-beta-D-galactosyl-sn-glycerol + H2O -> 2-acyl-3-O-alpha-D-galactosyl-(1->6)-beta-D-galactosyl-sn-glycerol + fatty acid [Parachlorella kessleri]; 1,2-dimyristoyl-sn-glycero-3-phosphate + H2O -> 2-myristoyl-sn-glycero-3-phosphate + myristate [Parachlorella kessleri]; 1-palmitoyl-2-oleoyl-sn-glycero-3-phospho-(1'-rac-)glycerol + H2O -> 2-oleoyl-sn-glycero-3-phospho-(1'-rac-)glycerol + palmitate [Parachlorella kessleri]; 1-palmitoyl-2-oleoyl-sn-glycero-3-phosphocholine + H2O -> 2-oleoyl-sn-glycero-3-phosphocholine + palmitate (low activity) [Parachlorella kessleri]; 1-palmitoyl-2-oleoyl-sn-glycero-3-phosphoethanolamine + H2O -> ? (low activity) [Parachlorella kessleri]; galactolipase (ckGL) hydrolyzes the acyl ester bond of galactolipids such as digalactosyldiacylglycerol, substrate specificity in descending order: digalactosyldiacylglycerol (100%), monogalactosyldiacylglycerol and phosphatidylglycerol (about 40%), sulfoquinovosyldiacylglycerol (about 20%). The enzyme exhibits mostly no activity toward glycerides and other phospholipids. e.g. 1-palmitoyl-2-oleoyl-sn-glycero-3-phosphoserine and 1,2-dimyristoyl-sn-glycero-3-phosphate, or tristearin, diplamitin, and olive oil. ckGL preferably hydrolyzes the sn-1 acyl ester bond in the substrates [Parachlorella kessleri, Parachlorella kessleri 11h]; sulfoquinovosyl diglyceride + H2O -> ? (lower activity) [Parachlorella kessleri]
Metals and ions: Ca2+ (dependent on, best at 2 mM) [Parachlorella kessleri]; Mn2+ (moderate activation) [Parachlorella kessleri]
Activators (+): Triton X-100 (strongly activating, best at 0.3% w/v. Absence of this detergent causes the inactivation of ckGL even in the enzyme assay, as it does during the purification) [Parachlorella kessleri]
Inhibitors (-): 2-mercaptoethanol [Parachlorella kessleri]; DTT [Parachlorella kessleri]; EDTA (strong inhibition) [Parachlorella kessleri]; Fe2+ (strong inhibition, complete inhibition at 10 mM) [Parachlorella kessleri]; Fe3+ (strong inhibition, 98% inhibition at 10 mM) [Parachlorella kessleri]; iodoacetamide [Parachlorella kessleri]; PMSF [Parachlorella kessleri]; Zn2+ (strong inhibition, complete inhibition at 10 mM) [Parachlorella kessleri]
KM: Michaelis-Menten kinetics [Parachlorella kessleri]; 0.54 mM for 1,2-diacyl-3-O-alpha-D-galactosyl-(1->6)-beta-D-galactosyl-sn-glycerol (pH 6.5, 37°C, native enzyme) [Parachlorella kessleri]; 1.05 mM for 1,2-diacyl-3-O-alpha-D-galactosyl-(1->6)-beta-D-galactosyl-sn-glycerol (pH 6.5, 37°C, recombinant enzyme) [Parachlorella kessleri]
kcat: 498 s-1 for 1,2-diacyl-3-O-alpha-D-galactosyl-(1->6)-beta-D-galactosyl-sn-glycerol (pH 6.5, 37°C, recombinant enzyme) [Parachlorella kessleri]; 1390 s-1 for 1,2-diacyl-3-O-alpha-D-galactosyl-(1->6)-beta-D-galactosyl-sn-glycerol (pH 6.5, 37°C, native enzyme) [Parachlorella kessleri]
kcat/KM: 474.3 mM-1 s-1 for 1,2-diacyl-3-O-alpha-D-galactosyl-(1->6)-beta-D-galactosyl-sn-glycerol (pH 6.5, 37°C, recombinant enzyme) [Parachlorella kessleri]; 2574.1 mM-1 s-1 for 1,2-diacyl-3-O-alpha-D-galactosyl-(1->6)-beta-D-galactosyl-sn-glycerol (pH 6.5, 37°C, native enzyme) [Parachlorella kessleri]
Specific activity: 143 µmol/min/mg (purified native enzyme, pH 6.5, 37°C) [Parachlorella kessleri]
Function: evolution (differences between galactolipases and lipases with regard to function, substrate recognition mechanism, and biochemical roles, overview. Phylogenetic analysis based on amino acid sequences also show that ckGL is clearly separated from groups containing phospholipase A1, PLA1) [Parachlorella kessleri]; physiological function (galactolipase (ckGL) hydrolyzes the acyl ester bond of galactolipids such as digalactosyldiacylglycerol (DGDG)) [Parachlorella kessleri]
Localisation: chloroplast [Parachlorella kessleri]
Post-translational modification: proteolytic modification (Thr61 is the predominant N-terminal amino acid of mature ckGL, Ala60 might be removed by an aminopeptidase after the transport of ckGL into the chloroplast) [Parachlorella kessleri]
Subunits: x * 53000, SDS-PAGE [Parachlorella kessleri]; peptide sequencing [Parachlorella kessleri]
Molecular weight: 146000-242000 Da (native enzyme, gel filtration and native PAGE) [Parachlorella kessleri]
pH optimum: 6.5 [Parachlorella kessleri]
Temperature optimum: 37 °C [Parachlorella kessleri]
pI: 6.32 (sequence calculation) [Parachlorella kessleri]
pH stability: 6-7 (purified native enzyme, 4°C, 30 min, completely stable at) [Parachlorella kessleri]
Thermal stability: 4-40 °C (purified native enzyme, pH 6.5, 30 min, completely stable at) [Parachlorella kessleri]
Cloning: gene chGL or glp1, DNA and amino acid sequence determination and analysis, sequence comparisons and phylogenetic analysis, recombinant expression of His-tagged enzyme in Escherichia coli strain BL21, subcloning in Escherichia coli strain JM109 [Parachlorella kessleri]
Purification: native enzyme 163fold from Chlorella kessleri strain 11h to homogeneity, it is not possible to purify active enzyme in the absence of Triton X-100 or by using other detergents because the enzyme becomes inactive during the procedure. Recombinant His-tagged enzyme 15.5fold from Escherichia coli strain JM109 by 2 steps of nickel affinity chromatography [Parachlorella kessleri]
Names used: chGL [Parachlorella kessleri]; ckGL [Parachlorella kessleri]; galactolipase [Parachlorella kessleri]; glp1 [Parachlorella kessleri]

Jallouli, R.; Othman, H.; Amara, S.; Parsiegla, G.; Carriere, F.; Srairi-Abid, N.; Gargouri, Y.; Bezzine, S. The galactolipase activity of Fusarium solani (phospho)lipase (2015), Biochim. Biophys. Acta, 1851, 282-289 .
Organisms: Fusarium vanettenii, Fusarium vanettenii 77-13-4, Fusarium vanettenii ATCC MYA-4622, Fusarium vanettenii FGSC 9596, Fusarium vanettenii MPVI
Protein: NECHADRAFT_49364 (C7YUZ1) (i.e. Nectria haematococca) [Fusarium vanettenii, Fusarium vanettenii 77-13-4, Fusarium vanettenii ATCC MYA-4622, Fusarium vanettenii FGSC 9596, Fusarium vanettenii MPVI]
Substrates and products: 1,2-octanoyl-3-O-alpha-D-galactosyl-(1->6)-beta-D-galactosyl-sn-glycerol + H2O -> 2-octanoyl-3-O-alpha-D-galactosyl-(1->6)-beta-D-galactosyl-sn-glycerol + octanoate [Fusarium vanettenii, Fusarium vanettenii MPVI, Fusarium vanettenii 77-13-4, Fusarium vanettenii ATCC MYA-4622, Fusarium vanettenii FGSC 9596]; 1,2-octanoyl-3-O-alpha-D-galactosyl-sn-glycerol + H2O -> 2-octanoyl-3-O-alpha-D-galactosyl-sn-glycerol + octanoate [Fusarium vanettenii, Fusarium vanettenii MPVI, Fusarium vanettenii 77-13-4, Fusarium vanettenii ATCC MYA-4622, Fusarium vanettenii FGSC 9596]; the purified (phospho)lipase of Fusariumsolani (FSL) is active on both triglycerides and phospholipids. But the enzyme is also capable of hydrolyzing galactolipids. FSL hydrolyzes synthetic medium chain-length substrates monogalactosyldiacylglycerol and digalactosyldiacylglycerol at high rates, as well as natural long chain monogalactosyldiacylglycerol extracted from leek leaves. It is the microbial enzyme with the highest activity on galactolipids identified so far with a level of activity comparable to that of pancreatic lipase-related protein 2. Enzyme FSL has a broad substrate specificity towards different classes of lipids, triglycerides, phospholipids and galactolipids [Fusarium vanettenii, Fusarium vanettenii MPVI, Fusarium vanettenii 77-13-4, Fusarium vanettenii ATCC MYA-4622, Fusarium vanettenii FGSC 9596]; phosphatidylcholine + H2O -> ? (from henn egg yolk) [Fusarium vanettenii, Fusarium vanettenii MPVI, Fusarium vanettenii 77-13-4, Fusarium vanettenii ATCC MYA-4622, Fusarium vanettenii FGSC 9596]
Specific activity: 3785 µmol/min/mg (substrate 1,2-octanoyl-3-O-alpha-D-galactosyl-(1->6)-beta-D-galactosyl-sn-glycerol, pH 8.0, 37°C) [Fusarium vanettenii]; 4658 µmol/min/mg (substrate 1,2-octanoyl-3-O-alpha-D-galactosyl-sn-glycerol, pH 8.0, 37°C) [Fusarium vanettenii]
Function: evolution (the enzyme structure belongs to lipase 3 family) [Fusarium vanettenii]; structure-activity relationships of FSL, three-simensional modeling of the enzyme, in silico docking of medium chains substrates MGDG and DGDG and phospholipid in the active site of enzyme FSL, homology modeling of FSL, detailed overview [Fusarium vanettenii]
Source tissue: mycelium [Fusarium vanettenii]
pH optimum: 8 [Fusarium vanettenii]
pH range: 7.5-10 (over 80% of maximal activity at) [Fusarium vanettenii]
Temperature optimum: 37 °C (assay at) [Fusarium vanettenii]
Cloning: recombinant expression of enzyme FSl in Escherichia coli strain XL1-Blue [Fusarium vanettenii]
Names used: FSL [Fusarium vanettenii]; NECHADRAFT_49364 [Fusarium vanettenii]

Belhaj, I.; Amara, S.; Parsiegla, G.; Sutto-Ortiz, P.; Sahaka, M.; Belghith, H.; Rousset, A.; Lafont, D.; Carriere, F. Galactolipase activity of Talaromyces thermophilus lipase on galactolipid micelles, monomolecular films and UV-absorbing surface-coated substrate (2018), Biochim. Biophys. Acta, 1863, 1006-1015 .
Organisms: Thermomyces dupontii, Thermomyces dupontii Stolk
Protein: TTL (F6LQK7) [Thermomyces dupontii, Thermomyces dupontii Stolk]
Substrates and products: 1,2-di-O-alpha-eleostearoyl-3-O-beta-D-galactopyranosyl-sn-glycerol + H2O -> ? + alpha-eleostearic acid (best substrate) [Thermomyces dupontii]; 3-O-(6-O-alpha-D-galactopyranosyl-beta-D-galactopyranosyl)-1,2-di-O-octanoyl-sn-glycerol + H2O -> ? [Thermomyces dupontii]; Talaromyces thermophilus lipase (TTL, EC 3.1.1.3) also hydrolyzes monogalactosyl diacylglycerol (MGDG) and digalactosyl diacylglycerol (DGDG) substrates presented in various forms to the enzyme. The enzyme has galactolipase activity on galactolipid micelles, monomolecular films, and UV-absorbing surface-coated substrate, overview. TTL possesses broad substrate specificity and is active on triglycerides with various acyl chain lengths, phospholipids, and galactolipids [Thermomyces dupontii]; phosphatidylcholine + H2O -> ? (from hen egg) [Thermomyces dupontii]
Specific activity: 4250 µmol/min/mg (substrate phosphatidylcholine, pH 8.0, 37°C, purified native enzyme) [Thermomyces dupontii]; 9800 µmol/min/mg (substrate 3-O-(6-O-alpha-D-galactopyranosyl-beta-D-galactopyranosyl)-1,2-di-O-octanoyl-sn-glycerol, pH 8.0, 37°C, purified native enzyme) [Thermomyces dupontii]; 40500 µmol/min/mg (substrate 1,2-di-O-alpha-eleostearoyl-3-O-beta-D-galactopyranosyl-sn-glycerol, pH 8.0, 37°C, purified native enzyme) [Thermomyces dupontii]
Function: three-dimensional structure molecular modelling and dynamic light scattering measurements, sequence comparisons, overview [Thermomyces dupontii]
pH optimum: 8 [Thermomyces dupontii]
Temperature optimum: 37 °C (assay at) [Thermomyces dupontii]
Purification: native enzyme from strain Stolk to homogeneity [Thermomyces dupontii]
Names used: Talaromyces thermophilus lipase [Thermomyces dupontii]; TTL [Thermomyces dupontii]